PKP4 (plakophilin 4)
Signalling relations curated in SPIKE. Organism: Homo sapiens.

Upstream: ATM regulates (effect not stated) PKP4 by phosphorylation [Matsuoka 2007, PMID 17525332]
Interacts with: ERBIN [PMID 12047349]; DSP [PMID 12047349]; PGAM1 (IP) [PMID 16169070]; PSEN1 (Y2H) [PMID 10092585]; PTPRC [PMID 19167335]; PTPRJ [PMID 19167335]; GABARAP (IP) [PMID 16169070]; CTNNB1 [PMID 12047349]